# exosome complex exonuclease DIS3/RRP44
KEGG ortholog K12585
Symbol: DIS3, RRP44
EC: 3.1.13.-

Pathways:
* RNA degradation (map03018)

Functional classification:
* KEGG Orthology (KO) > Brite Hierarchies > Protein families: genetic information processing > Messenger RNA biogenesis
* Messenger RNA biogenesis > Eukaryotic type > mRNA degradation factors > 3'-5' decay > Exosome cofactors

Genes in model organisms:
* Homo sapiens (human): DIS3
* Mus musculus (house mouse): Dis3
* Drosophila melanogaster (fruit fly): Dis3
* Caenorhabditis elegans (nematode): dis-3
* Saccharomyces cerevisiae (budding yeast): DIS3
* Arabidopsis thaliana (thale cress): EMB2763
* Rattus norvegicus (rat): Dis3
* Danio rerio (zebrafish): dis3
* Schizosaccharomyces pombe (fission yeast): dis3
* Oryza sativa japonica (Japanese rice): 4331494

Cross-references:
* COG: COG0557

References:
* Wang HW et al. Architecture of the yeast Rrp44 exosome complex suggests routes of RNA recruitment for 3' end processing. Proc Natl Acad Sci U S A 104:16844-9 (2007) doi:10.1073/pnas.0705526104
* Tomecki R et al. The human core exosome interacts with differentially localized processive RNases: hDIS3 and hDIS3L. EMBO J 29:2342-57 (2010) doi:10.1038/emboj.2010.121
